Curated chemical-gene interactions, Comparative Toxicogenomics Database
Organism: Homo sapiens

The compound results in increased activity of protein:
- AHR (PMID 25654323)

The compound results in increased expression of mRNA:
- CYP1A1 (PMID 20819910)

The compound results in increased expression of protein:
- CYP1A1 (PMID 25654323)

Interactions in context:
- the compound inhibits the reaction [Metribolone results in increased activity of AR protein] (PMID 18324785)

Compound: 1,2,3,6,7,8-hexachlorodibenzodioxin (MeSH C046838)
